A biochemical reaction

[Equation]
(R)-Salsolinol + H2O <=> Dopamine + Acetaldehyde

[Compounds]
- H2O (C00001, H2O)
- Acetaldehyde (C00084, C2H4O)
- Dopamine (C03758, C8H11NO2)
- (R)-Salsolinol (C22907)

Name of this reaction: (R)-salsolinol dopamine-hydrolase (acetaldehyde-forming)
KEGG reaction R13309

[Enzymes]
- salsolinol synthase (EC 3.5.99.12)
